# succinyl-CoA:mesaconate CoA transferase
KEGG ortholog K19280
Symbol: mct
EC: 2.8.3.26

Reactions catalysed
Succinyl-CoA + Mesaconate <=> Succinate + 2-Methylfumaryl-CoA (R10904)

Pathways
Glyoxylate and dicarboxylate metabolism (map00630)
Metabolic pathways (map01100)
Microbial metabolism in diverse environments (map01120)
Carbon metabolism (map01200)

Modules
Methylaspartate cycle (M00740)

Functional classification
Enzymes > 2. Transferases > 2.8  Transferring sulfur-containing groups > 2.8.3  CoA-transferases > 2.8.3.26  succinyl-CoA:mesaconate CoA transferase

Cross-references
COG: COG1804

References
Khomyakova M et al. A methylaspartate cycle in haloarchaea. Science 331:334-7 (2011) doi:10.1126/science.1196544
